# Pheneticillin (INN)
KEGG drug D08350
Also called: Phenethicillin

## Properties
* Formula: C17H20N2O5S
* Exact mass: 364.1093
* Mol weight: 364.42

## Efficacy
* Antibacterial, Cell wall biosynthesis inhibitor

## Targets
* penicillin binding protein

## Pathways of the targets
* Peptidoglycan biosynthesis (ko00550)

## Interactions
* Drug interaction

## Class
* Antibacterial
* DG01710  beta-Lactam antibiotic
* DG01713  Penicillin skeleton group
* DG01480  Penicillin
* DG01778  beta-Lactamase sensitive penicillin

## Classification
* Anatomical Therapeutic Chemical (ATC) classification > J ANTIINFECTIVES FOR SYSTEMIC USE > J01 ANTIBACTERIALS FOR SYSTEMIC USE > J01C BETA-LACTAM ANTIBACTERIALS, PENICILLINS > J01CE Beta-lactamase sensitive penicillins > J01CE05 Pheneticillin
* Drug groups > Antibacterial > DG01710  beta-Lactam antibiotic > DG01713  Penicillin skeleton group > DG01480  Penicillin > DG00538  Pheneticillin
* Drug groups > Antibacterial > DG01778  beta-Lactamase sensitive penicillin > DG00538  Pheneticillin
* Antimicrobials > Antibacterials > Cell wall biosynthesis inhibitor, beta-lactam > beta-Lactamase sensitive penicillin

## Comment
* ATC code: J01CE05
* Chemical structure group: DG00538

## Cross-references
* CAS: 147-55-7
* PubChem: 96025037
* LigandBox: D08350
* NIKKAJI: J10.198B
